Impaired gustatory nerve
Key event 1849, AOP-Wiki

Level of organisation: Tissue
Upstream events: Imbalanced salty and sweet taste responses
Downstream events: dysgeusia

Part of:
- Binding of viral S-glycoprotein to ACE2 receptor leading to dysgeusia (AOP 381, as key event)